A drug

[Properties]
Formula: C10H22N4. H2SO4
Exact mass: 296.1518
Mol weight: 296.39

[Efficacy]
Antihypertensive, Noradrenaline release inhibitor

[Targets]
SLC6A2 (NAT1)

[Pathways of the targets]
Synaptic vesicle cycle (hsa04721)

[Class]
Cardiovascular agent
DG01739  Peripherally-acting antiadrenergic
Neuropsychiatric agent
DG03085  Selective norepinephrine reuptake inhibitor (NRI)
Ophthalmic agent
DG03201  Intraocular pressure lowering agent

Name of this drug: Guanethidine monosulfate (USP)
KEGG drug D04382
Also called: Guanethidine sulfate (JP18); Ismelin (TN)

[Classification]
Anatomical Therapeutic Chemical (ATC) classification > C CARDIOVASCULAR SYSTEM > C02 ANTIHYPERTENSIVES > C02C ANTIADRENERGIC AGENTS, PERIPHERALLY ACTING > C02CC Guanidine derivatives > C02CC02 Guanethidine
Anatomical Therapeutic Chemical (ATC) classification > S SENSORY ORGANS > S01 OPHTHALMOLOGICALS > S01E ANTIGLAUCOMA PREPARATIONS AND MIOTICS > S01EX Other antiglaucoma preparations > S01EX01 Guanethidine
Drug groups > Cardiovascular agent > DG01739  Peripherally-acting antiadrenergic > DG00258  Guanethidine
Drug groups > Neuropsychiatric agent > DG03085  Selective norepinephrine reuptake inhibitor (NRI) > DG00258  Guanethidine
Drug groups > Ophthalmic agent > DG03201  Intraocular pressure lowering agent > DG00258  Guanethidine
Target-based classification of drugs > Transporters > Solute carrier family > SLC6 > SLC6A2 (NAT1)
Drugs listed in the Japanese Pharmacopoeia > Chemicals

[Comment]
Guanidine derivative
ATC code: C02CC02 S01EX01
Chemical structure group: DG00258

[Cross-references]
CAS: 645-43-2
PubChem: 47206277
ChEBI: 51016
LigandBox: D04382
NIKKAJI: J237.257F
